Reaction: H2O + 7-Methylguanosine 5'-phosphate <-> Phosphate + 7-Methylguanosine (SABIO-RK)

Drosophila melanogaster: enzyme, cN-IIIB (Q9W197). Source: Identification of Drosophila and human 7-methyl GMP-specific nucleotidases (PMID 23223233).
  7-Methylguanosine 5'-phosphate + H2O => 7-Methylguanosine + Phosphate; rate law Michaelis-Menten; recombinant; pH 7.5, 25 °C; Km(7-Methylguanosine 5'-phosphate) 1.3e-05 M, concentration(unknown compound) 1.38e-08 to 5.5e-08 M, kcat/Km(7-Methylguanosine 5'-phosphate) 4.6e+05 M^-1 s^-1, Vmax 0.0001833 mol s^-1 g^-1, kcat 6.3 s^-1, concentration(7-Methylguanosine 5'-phosphate) 4e-06 to 0.003 M
Homo sapiens: enzyme, NT5C3B (Q969T7). Source: Identification of Drosophila and human 7-methyl GMP-specific nucleotidases (PMID 23223233).
  7-Methylguanosine 5'-phosphate + H2O => 7-Methylguanosine + Phosphate; rate law Michaelis-Menten; recombinant; pH 7.5, 37 °C; Km(7-Methylguanosine 5'-phosphate) 7.8e-06 M, kcat/Km(7-Methylguanosine 5'-phosphate) 3e+04 M^-1 s^-1, concentration(unknown compound) 2.9e-08 to 2.51e-07 M, concentration(7-Methylguanosine 5'-phosphate) 4e-06 to 0.003 M, Vmax 6.833e-06 mol s^-1 g^-1, kcat 0.24 s^-1